# tamapin
Type: peptide

Targets:
KCa2.1 [KCNN1] (channel blocker, antagonist; pIC50 7.4; human; PMID 12239213)
KCa2.2 [Kcnn2] (channel blocker, antagonist; pIC50 10.6; rat; PMID 12239213)
KCa2.3 [Kcnn3] (channel blocker, antagonist; pIC50 8.8; rat; PMID 12239213)